Pathway: glycolysis
Organism: Flavobacterium psychrophilum (strain ATCC 49511 / DSM 21280 / CIP 103535 / JIP02/86)

Class: Carbohydrate degradation

Sub-pathway: D-glyceraldehyde 3-phosphate from glycerone phosphate
Step 1 of 1: Triosephosphate isomerase, gene tpiA (FP1429), UniProt A6GZI2, EC 5.3.1.1
  D-glyceraldehyde 3-phosphate = dihydroxyacetone phosphate [RHEA:18585]
  Location: Cytoplasm
  Function: Involved in the gluconeogenesis. Catalyzes stereospecifically the conversion of dihydroxyacetone phosphate (DHAP) to D-glyceraldehyde-3-phosphate (G3P).
  Evidence for the pathway: by sequence model

Sub-pathway: pyruvate from D-glyceraldehyde 3-phosphate
Step 3 of 5: 2,3-bisphosphoglycerate-independent phosphoglycerate mutase, gene gpmI (FP2135), UniProt A6H1H2, EC 5.4.2.12
  (2R)-2-phosphoglycerate = (2R)-3-phosphoglycerate [RHEA:15901]
  Cofactors: Mn(2+)
  Evidence for the pathway: by sequence model
Step 4 of 5: Enolase, gene eno (FP1309), UniProt A6GZ69, EC 4.2.1.11
  (2R)-2-phosphoglycerate = phosphoenolpyruvate + H2O [RHEA:10164]
  Cofactors: Mg(2+)
  Location: Cytoplasm. Secreted. Cell surface
  Evidence for the pathway: by sequence model
